ihfA regulon
Pseudomonas aeruginosa PAO1, Abasy Atlas

Regulator gene: PA2738, integration host factor subunit alpha

Activated targets (30):
- narK2 (PA3876), nitrite extrusion protein 2: strong evidence
- narK1 (PA3877), nitrite extrusion protein 1: strong evidence
- hemA (PA4666), glutamyl-tRNA reductase: strong evidence
- pchP (PA5292), phosphorylcholine phosphatase: strong evidence
- algX (PA3546), alginate biosynthesis protein AlgX: strong evidence
- moeB (PA4663), molybdopterin biosynthesis protein MoeB: strong evidence
- narI (PA3872), respiratory nitrate reductase subunit gamma: strong evidence
- narH (PA3874), respiratory nitrate reductase subunit beta: strong evidence
- narJ (PA3873), respiratory nitrate reductase subunit delta: strong evidence
- narG (PA3875), respiratory nitrate reductase subunit alpha: strong evidence
- murI (PA4662), glutamate racemase: strong evidence
- alg8 (PA3541), alginate biosynthesis protein Alg8: strong evidence
- prmC (PA4664), methyl transferase: strong evidence
- gbdR (PA5380), protein GbdR: strong evidence
- lasR (PA1430), transcriptional regulator LasR: strong evidence
- oprE (PA0291), anaerobically-induced outer membrane porin OprE: strong evidence
- alg44 (PA3542), alginate biosynthesis protein Alg44: strong evidence
- algJ (PA3549), alginate o-acetyltransferase AlgJ: strong evidence
- algK (PA3543), alginate biosynthetic protein AlgK: strong evidence
- algI (PA3548), alginate o-acetyltransferase AlgI: strong evidence
- algL (PA3547), poly(beta-D-mannuronate) lyase: strong evidence
- algB (PA5483), two-component response regulator AlgB: strong evidence
- fliD (PA1094), flagellar capping protein FliD: strong evidence
- algA (PA3551), phosphomannose isomerase / guanosine 5'-diphospho-D-mannose pyrophosphorylase: strong evidence
- algF (PA3550), alginate o-acetyltransferase AlgF: strong evidence
- algG (PA3545), alginate-c5-mannuronan-epimerase AlgG: strong evidence
- algD (PA3540), GDP-mannose 6-dehydrogenase AlgD: strong evidence
- algE (PA3544), Alginate production outer membrane protein AlgE: strong evidence
- fleS (PA1098), two-component sensor: strong evidence
- fleR (PA1099), two-component response regulator: strong evidence
